# TPP regulon

Organism: Clostridium cellulolyticum H10
Source: RegPrecise 3
Regulator type: RNA regulatory element
Size: 5 genes in 2 operons
Method: comparative genomics reconstruction; positions are relative to the first gene's start codon

Regulated operons:
- thiD-thiC-thiM-thiE. Element: GTACTAGTTGCGGGG... at -409 (score 59.4); TAAAAATTTGTGGGG... at -216 (score 58.8). Genes: thiD (Ccel_1992): Phosphomethylpyrimidine kinase (EC 2.7.4.7); thiC (Ccel_1991): Thiamine biosynthesis protein ThiC; thiM (Ccel_1990): Hydroxyethylthiazole kinase (EC 2.7.1.50); thiE (Ccel_1989): Thiamin-phosphate pyrophosphorylase (EC 2.5.1.3).
- thiT. Element: ATATTGAAAGGGGAG... at -198 (score 64.4). Genes: thiT (Ccel_2120): Substrate-specific component ThiT of thiamin ECF transporter.

Biological process: Thiamine biosynthesis
Effector: Thiamine pyrophosphate
Regulator family: RF00059
Regulog: TPP - Clostridiaceae
